Organism: Homo sapiens
Source: miRTarBase
Content: experimentally tested microRNA to target interactions; genes are those of the organism named

Repressed targets with strong evidence (1):
- MEF2C (myocyte enhancer factor 2C): Luciferase reporter assay, qRT-PCR; PMID 26184978

Weak evidence from HITS-CLIP, PMID 19536157 (2):
RARS2 CSTF1

Weak evidence from HITS-CLIP, PMID 21572407 (1):
- PDE12 (phosphodiesterase 12)

Weak evidence from HITS-CLIP, PMID 23313552 (4):
PDS5A, SRXN1, TEF, PRR13

Weak evidence from HITS-CLIP, PMID 23824327 (12):
FXYD6 CACNA1B BMP10 DNAH9 TBC1D22A MAPK1 BMPR1A DNAH8 UBN1 ACOT2 ELK4 BTLA

Weak evidence from HITS-CLIP, PMID 28735896 (2):
MAML3 TTF2

Weak evidence from PAR-CLIP, PMID 20371350 (5):
QRFPR GLO1 TXNIP PTMA SLC7A2

Weak evidence from PAR-CLIP, PMID 21572407 (9):
- ASPNAT (aspartate N-acetyltransferase)
- DR1 (down-regulator of transcription 1)
- FEM1B (fem-1 homolog B)
- FIGN (fidgetin, microtubule severing factor)
- FOXO1 (forkhead box O1)
- NAPG (NSF attachment protein gamma)
- NT5C3A (5'-nucleotidase, cytosolic IIIA)
- PGAM4 (phosphoglycerate mutase family member 4)
- TRIM59 (tripartite motif containing 59)

Weak evidence from PAR-CLIP, PMID 22012620 (6):
- CAPRIN2 (caprin family member 2)
- CD93 (CD93 molecule)
- DCAF12L2 (DDB1 and CUL4 associated factor 12 like 2)
- ETNK1 (ethanolamine kinase 1)
- PROSER2 (proline and serine rich 2)
- SRRM1 (serine and arginine repetitive matrix 1)

Weak evidence from PAR-CLIP, PMID 22100165 (3):
- ABLIM1 (actin binding LIM protein 1)
- EPC2 (enhancer of polycomb 2)
- STYX (serine/threonine/tyrosine interacting protein)

Weak evidence from PAR-CLIP, PMID 22291592 (3):
- IGFBP4 (insulin like growth factor binding protein 4)
- MAF (MAF bZIP transcription factor)
- ZSCAN16 (zinc finger and SCAN domain containing 16)

Weak evidence from PAR-CLIP, PMID 23446348 (4):
KLHL15 LIN54 UQCRB WDR76

Weak evidence from PAR-CLIP, PMID 23592263 (7):
- LIFR (LIF receptor subunit alpha)
- PTGFRN (prostaglandin F2 receptor inhibitor)
- TSC22D3 (TSC22 domain family member 3)
- LIMA1 (LIM domain and actin binding 1)
- ZNF460 (zinc finger protein 460)
- VPS35 (VPS35 retromer complex component)
- MYO1D (myosin ID)

Weak evidence from PAR-CLIP, PMID 24398324 (2):
- POM121C (POM121 transmembrane nucleoporin C)
- SPTSSA (serine palmitoyltransferase small subunit A)

Weak evidence from PAR-CLIP, PMID 26701625 (4):
CXCL8, RNMT, PLEKHG5, DAZAP2

Weak evidence from PAR-CLIP, PMID 27292025 (2):
- MDM4 (MDM4 regulator of p53)
- MAMLD1 (mastermind like domain containing 1)

microRNA: hsa-miR-499a-3p
